MNXR189602: Demand for 1D-Myo-Inositol 1,3,4,5-Tetrakisphosphate

Reaction: 1D-myo-inositol 1,3,4,5-tetrakisphosphate (MNXM1363876) [side 1] = 1D-myo-inositol 1,3,4,5-tetrakisphosphate (MNXM1363876) [side 2]
Mass and charge balanced. Transport between compartments.
Compounds:
- 1D-myo-inositol 1,3,4,5-tetrakisphosphate (MNXM1363876; chebi:57895), C6H8O18P4, charge -8, SMILES O=P([O-])([O-])O[C@H]1[C@H](O)[C@@H](OP(=O)([O-])[O-])[C@H](OP(=O)([O-])[O-])[C@@H](OP(=O)([O-])[O-])[C@H]1O

The same reaction in each source database:
- BiGG SK_mi1345p_c (Demand for 1D-Myo-Inositol 1,3,4,5-Tetrakisphosphate): 1D myo Inositol 1 3 4 5 tetrakisphosphate C6H8O18P4 [model boundary] = 1D myo Inositol 1 3 4 5 tetrakisphosphate C6H8O18P4 [cytosol]
- ModelSEED rxn32963 (TR_met537_c_p): Inositol 1,3,4,5-tetrakisphosphate [inside] = Inositol 1,3,4,5-tetrakisphosphate [outside]
